Reaction: N,N-Dimethyl-1,4-phenylenediamine + Benzyloxycarbonyl-Gln-Val <-> NH3 + Protein N5-alkylglutamine (SABIO-RK)
MetaNetX Reaction: MNXR132975

Cavia porcellus: protein-glutamine gamma-glutamyltransferase (EC 2.3.2.13), Q7M0F8. Source: Tissue transglutaminase acylation: Proposed role of conserved active site Tyr and Trp residues revealed by molecular modeling of peptide substrate binding (PMID 15010546).
  - Benzyloxycarbonyl-Gln-Val + N,N-Dimethyl-1,4-phenylenediamine => Protein N5-alkylglutamine + NH3; tissue liver; rate law Ping Pong (modified); pH 7, 37 °C; kcat/Km(Benzyloxycarbonyl-Gln-Val) 266.7 M^-1 s^-1, concentration(Benzyloxycarbonyl-Gln-Val) 0.00088 to 0.022 M, kcat 1.183 s^-1, Km(Benzyloxycarbonyl-Gln-Val) 0.0044 ± 0.0004 M